Akap2: innate immunity interactions
Curated in InnateDB. Organism: Mus musculus.

- Eed physically associates with Akap2 (physical association). coimmunoprecipitation, stem cell, embryo, PMID 24457600